Regulon: EIN3 regulon
Organism: Arabidopsis thaliana
Source: PlantRegMap
Regulator gene: AT3G20770, Ethylene insensitive 3 family protein

Targets (1):
- EBF2 (AT5G25350), EIN3-binding F box protein 2: FunTFBS, literature, motif, motif_DGF (seedling)
